Metabolic pathway for NAD(P) biosynthesis in humans
Crystal structure of human nicotinic acid phosphoribosyltransferase. Ada Serena Marletta, et al. FEBS Open Bio. 2015;5:419-428. PMC4442680, F1

Metabolic pathway for NAD(P) biosynthesis in humans. NAD biosynthesis starting from four different sources of the pyridine ring, namely QA, Na, Nam and NamR, through four distinct ways. The de novo pathway (blue dotted line) allows NAD biosynthesis starting from QA derived from Trp and Na is processed to NAD through the Preiss–Handler pathway enzymes (green dotted line). Through a salvage pathway Nam and NamR can be transformed in NMN by NMPRTase and NamRKinase respectively. Finally, some of the cellular NAD can be converted into NADP by NAD kinase (EC 2.7.1.23). QAPRTase, quinolinic acid phosphoribosyltransferase (EC 2.4.2.19); NaPRTase, nicotinic acid phosphoribosyltransferase (EC 2.4.2.11); NMPRTase, nicotinamide phosphoribosyltransferase (EC 2.4.2.12); NamRKinase, nicotinamide riboside kinase (EC 2.7.1.22); NMNAT nicotinamide mononucleotide adenylyltransferase (EC 2.7.7.1); NADS, NAD synthetase (EC 6.3.5.1).
